A human disease entry

Genes:
- (T2D1) CAPN10 (calpain 10)
- (T2D5) TBC1D4 (TBC1 domain family member 4)
- IGF2BP2 (insulin like growth factor 2 mRNA binding protein 2)
- SLC30A8 (solute carrier family 30 member 8)
- KCNJ11 (potassium inwardly rectifying channel subfamily J member 11)
- MTNR1B (melatonin receptor 1B)
- ENPP1 (ectonucleotide pyrophosphatase/phosphodiesterase 1)
- PPARG (peroxisome proliferator activated receptor gamma)
- HNF1B (HNF1 homeobox B)
- TCF7L2 (transcription factor 7 like 2)
- WFS1 (wolframin ER transmembrane glycoprotein)
- PAX4 (paired box 4)
- HNF1B (HNF1 homeobox B)
- AKT2 (AKT serine/threonine kinase 2)
- ABCC8 (ATP binding cassette subfamily C member 8)
- GCK (glucokinase)
- NEUROD1 (neuronal differentiation 1)
- GPD2 (glycerol-3-phosphate dehydrogenase 2)
- IRS1 (insulin receptor substrate 1)
- PPP1R3A (protein phosphatase 1 regulatory subunit 3A)
- HNF4A (hepatocyte nuclear factor 4 alpha)

Pathways:
- Cell cycle (hsa04110)
- p53 signaling pathway (hsa04115)
- TGF-beta signaling pathway (hsa04350)
- Insulin secretion (hsa04911)
- Pancreatic secretion (hsa04972)
- Notch signaling pathway (hsa04330)
- PPAR signaling pathway (hsa03320)
- Wnt signaling pathway (hsa04310)
- Protein processing in endoplasmic reticulum (hsa04141)
- Cadherin signaling (hsa04519)

Networks:
- Cadherin signaling (nt06549)

Drugs:
- Insulin human
- Insulin lispro
- Insulin aspart
- Insulin glulisine
- Insulin glargine
- Insulin detemir
- Insulin degludec
- Insulin icodec
- Insulin glargine and lixisenatide
- Insulin degludec and liraglutide
- Metformin hydrochloride
- Glyburide
- Chlorpropamide
- Tolbutamide
- Tolazamide
- Glipizide
- Glimepiride
- Glipizide and metformin hydrochloride
- Glyburide and metformin hydrochloride
- Metformin hydrochloride and rosiglitazone maleate
- Pioglitazone hydrochloride and metformin hydrochloride
- Pioglitazone hydrochloride and glimepiride tablets
- Metformin hydrochloride and sitagliptin phosphate
- Alogliptin benzoate and pioglitazone hydrochloride
- Metformin hydrochloride and saxagliptin hydrochloride
- Linagliptin and metformin hydrochloride
- Alogliptin benzoate and metformin hydrochloride
- Metformin hydrochloride and repaglinide
- Dapagliflozin and metformin
- Canagliflozin and metformin
- Empagliflozin and linagliptin
- Empagliflozin and metformin
- Saxagliptin and dapagliflozin
- Ertugliflozin and metformin
- Ertugliflozin and sitagliptin
- Dapagliflozin, metformin and saxagliptin
- Empagliflozin, linagliptin and metformin hydrochloride
- Acarbose
- Miglitol
- Rosiglitazone maleate
- Pioglitazone hydrochloride
- Sitagliptin phosphate
- Sitagliptin hydrochloride
- Alogliptin benzoate
- Linagliptin
- Teneligliptin hydrobromide hydrate
- Exenatide
- Liraglutide
- Albiglutide
- Dulaglutide
- Semaglutide
- Dapagliflozin propanediol
- Canagliflozin
- Empagliflozin
- Ertugliflozin pidolate
- Bexagliflozin
- Repaglinide
- Nateglinide
- Pramlintide acetate
- Tirzepatide
- Colesevelam hydrochloride
- Dasiglucagon
- Dasiglucagon hydrochloride
- Anagliptin
- Mitiglinide calcium hydrate and voglibose
- Trelagliptin succinate
- Omarigliptin

This disease is Type 2 diabetes mellitus.
KEGG disease H00409
Category: Endocrine and metabolic disease

Type 2 diabetes mellitus (T2DM) is characterized by chronic hyperglycemia due to insulin resistance of peripheral tissues (skeletal muscle, liver, adipose tissue) and insufficient compensatory insulin secretion by pancreatic beta cells. Both insulin resistance and beta cell dysfunction are thought to result from the complex interplay of many different pathways under the combined control of environmental and genetic factors. It is accepted that T2DM results from population aging and adverse environmental factors of the modern world which favor the development of obesity.

Disease pathway maps:
- Type II diabetes mellitus (hsa04930)

Classification:
- Human diseases in ICD-11 classification > 05 Endocrine, nutritional or metabolic diseases > Endocrine diseases > Diabetes mellitus > 5A11  Type 2 diabetes mellitus
- Pathway-based classification of diseases > Cellular process > nt06549  Cadherin signaling

Cross-references:
- ICD-11: 5A11
- MeSH: D003924
- OMIM: 125853 601283 616087

References:
- Staiger H et al. Pathomechanisms of type 2 diabetes genes. Endocr Rev 30:557-85 (2009) doi:10.1210/er.2009-0017
- Florez JC. Clinical review: the genetics of type 2 diabetes: a realistic appraisal in 2008. J Clin Endocrinol Metab 93:4633-42 (2008) doi:10.1210/jc.2008-1345
- Doria A et al. The emerging genetic architecture of type 2 diabetes. Cell Metab 8:186-200 (2008) doi:10.1016/j.cmet.2008.08.006
- Horikawa Y et al. Genetic variation in the gene encoding calpain-10 is associated with type 2 diabetes mellitus. Nat Genet 26:163-75 (2000) PMID:11017071 [CAPN10]
- Moltke I et al. A common Greenlandic TBC1D4 variant confers muscle insulin resistance and type 2 diabetes. Nature 512:190-3 (2014) PMID:25043022 [TBC1D4]
- Shimajiri Y et al. A missense mutation of Pax4 gene (R121W) is associated with type 2 diabetes in Japanese. Diabetes 50:2864-9 (2001) PMID:11723072 [PAX4]
- Furuta H et al. Nonsense and missense mutations in the human hepatocyte nuclear factor-1 beta gene (TCF2) and their relation to type 2 diabetes in Japanese. J Clin Endocrinol Metab 87:3859-63 (2002) PMID:12161522 [HNF1B]
- Semple RK et al. Postreceptor insulin resistance contributes to human dyslipidemia and hepatic steatosis. J Clin Invest 119:315-22 (2009) PMID:19164855 [AKT2]
- Babenko AP et al. Activating mutations in the ABCC8 gene in neonatal diabetes mellitus. N Engl J Med 355:456-66 (2006) PMID:16885549 [ABCC8]
- Permutt MA et al. Glucokinase and NIDDM. A candidate gene that paid off. Diabetes 41:1367-72 (1992) PMID:1397713 [GCK]
- Malecki MT et al. Mutations in NEUROD1 are associated with the development of type 2 diabetes mellitus. Nat Genet 23:323-8 (1999) PMID:10545951 [NEUROD1]
- Novials A et al. Mutation in the calcium-binding domain of the mitochondrial glycerophosphate dehydrogenase gene in a family of diabetic subjects. Biochem Biophys Res Commun 231:570-2 (1997) PMID:9070847 [GPD2]
- Esposito DL et al. Deletion of Gly723 in the insulin receptor substrate-1 of a patient with noninsulin-dependent diabetes mellitus. PMID:8723689 [IRS1]
- Savage DB et al. Digenic inheritance of severe insulin resistance in a human pedigree. Nat Genet 31:379-84 (2002) PMID:12118251 [PPP1R3A]
- Hani EH et al. A missense mutation in hepatocyte nuclear factor-4 alpha, resulting in a reduced transactivation activity, in human late-onset non-insulin-dependent diabetes  mellitus. J Clin Invest 101:521-6 (1998) PMID:9449683 [HNF4A]
